Organism: Homo sapiens
Source: UniProt keyword, keyword

Members (6):
- CYBA, CYBB, CYBC1, NCF1, NCF2, NCF4

Category: Chronic granulomatous disease